Epoxydocosapentaenoate
======================

SwissLipids class SLM:000782312.
Parent class: Docosanoid derivatives
ChEBI: CHEBI:157773
Lipid structures in the class: 6